# Phorate
KEGG compound C18690

Properties
- Formula: C7H17O2PS3
- Exact mass: 260.0128
- Mol weight: 260.38

Classification
- Pesticides > Pesticides > Insecticides > Organophosphorus insecticides

Cross-references
- CAS: 298-02-2
- PubChem: 124489364
- ChEBI: 38764
